ribonuclease L
KEGG ortholog K01165
Symbol: RNASEL

Pathways:
- NOD-like receptor signaling pathway (map04621)
- Hepatitis C (map05160)
- Influenza A (map05164)
- Herpes simplex virus 1 infection (map05168)

Diseases:
- Hereditary prostate cancer (H02530)

Genes in model organisms:
- Homo sapiens (human): RNASEL
- Mus musculus (house mouse): Rnasel
- Rattus norvegicus (rat): Rnasel

References:
- Le Roy F et al. The 2-5A/RNase L/RNase L inhibitor (RLI) [correction of (RNI)] pathway regulates mitochondrial mRNAs stability in interferon alpha-treated H9 cells. J Biol Chem 276:48473-82 (2001) doi:10.1074/jbc.M107482200
- Zhou A et al. Expression cloning of 2-5A-dependent RNAase: a uniquely regulated mediator of interferon action. Cell 72:753-65 (1993) PMID:7680958
